Organism: Homo sapiens
Source: miRTarBase
Content: experimentally tested microRNA to target interactions; genes are those of the organism named

Weak evidence from HITS-CLIP, PMID 19536157 (2):
ELN, FXN

Weak evidence from HITS-CLIP, PMID 23313552 (5):
SMC1A RHOBTB3 ATXN2 NPR1 APOL6

Weak evidence from HITS-CLIP, PMID 23824327 (4):
RIF1, CRLF1, LRTOMT, CACUL1

Weak evidence from HITS-CLIP, PMID 24906430 (2):
GLI2 MAPK10

Weak evidence from HITS-CLIP, PMID 27418678 (2):
MAF, NMNAT2

Weak evidence from HITS-CLIP, PMID 28735896 (2):
ITPA, SLC66A2

Weak evidence from PAR-CLIP, PMID 20371350 (3):
TOB2 YKT6 MICAL2

Weak evidence from PAR-CLIP, PMID 21572407 (4):
ADM JARID2 MARCHF9 VANGL2

Weak evidence from PAR-CLIP, PMID 22012620 (2):
HMX2, PFN1

Weak evidence from PAR-CLIP, PMID 22100165 (1):
ZFP3

Weak evidence from PAR-CLIP, PMID 23446348 (7):
DNAJC8, GLRX, H2AC21, H3-4, LEAP2, SETBP1, ZNF321P

Weak evidence from PAR-CLIP, PMID 23592263 (30):
ASB6, BMP2, CABP4, CDH6, COX10, CSTF2, CYP11A1, CYP2W1, DDX39B, EPN1, FOXRED2, HDGF, KLHDC8A, MDM4, MID1IP1, MUC17, NAA50, PRRC2B, REXO1, SEC22C, SETD1B, SPATA6, TIMCC, TMED10, TMEM43,
TRIM28, UBTF, UCK1, UQCRH, ZBTB7A

Weak evidence from PAR-CLIP, PMID 24398324 (4):
PLCG2, NCOA3, USH1G, ZNF385A

Weak evidence from PAR-CLIP, PMID 26701625 (27):
SREBF1, MLLT1, PLEKHM1, TCF3, MPP2, SELENON, CHERP, FBRS, R3HDM4, CBX6, GPS1, SKI, LMNB2, CCND1, RPS6KA4, TOR2A, MLX, IP6K1, SH3BP1, GINS3, SCAMP4, ARL2, SPRY4, PPP1R9B, FBXL18,
PABPN1, ESS2

Weak evidence from PAR-CLIP, PMID 27292025 (3):
PPIA, RAB5C, RHOB

microRNA: hsa-miR-4664-5p
